Pathway figure: Exploring the mTOR Signalling Pathway and Its Inhibitory Scope in Cancer
Paper: Exploring the mTOR Signalling Pathway and Its Inhibitory Scope in Cancer. Suhail Ahmad Mir, et al. Pharmaceuticals (Basel). 2023 Jul;16(7):1004. PMC10384750, F1
Automatic matches of the figure's words to Homo sapiens gene names (unchecked): MTOR, MLST8, ULK1, ATG3, RHO, SGK1

Caption: The mTOR complex, mTORC1, and mTORC2.
